# 1-Hydroxy-2-naphthaldehyde + NAD+ + H2O <=> 1-Hydroxy-2-naphthoate + NADH + H+
KEGG reaction R05649

## Equation
1-Hydroxy-2-naphthaldehyde + NAD+ + H2O <=> 1-Hydroxy-2-naphthoate + NADH + H+

## Compounds
  H2O (C00001, H2O)
  NAD+ (C00003, C21H28N7O14P2)
  NADH (C00004, C21H29N7O14P2)
  H+ (C00080, H)
  1-Hydroxy-2-naphthoate (C03203, C11H8O3)
  1-Hydroxy-2-naphthaldehyde (C11427, C11H8O2)

## Substrate-product pairs
  NAD+ / NADH (RC00001)
  1-Hydroxy-2-naphthoate / 1-Hydroxy-2-naphthaldehyde (RC00075)

## Pathways
  Polycyclic aromatic hydrocarbon degradation (map00624)
  Metabolic pathways (map01100)
  Microbial metabolism in diverse environments (map01120)
  Degradation of aromatic compounds (map01220)

## Enzymes
  (EC 1.2.1.-)

## Orthologs
  aldehyde dehydrogenase (nidD, K11947)

## Comment
  PhdH
